# GRHL1
Organism: Homo sapiens
Identifier: Q9NZI5
Protein name: Grainyhead-like protein 1 homolog

Regulation collected from pathway and interaction resources:
- MAPK3 (Mitogen-activated protein kinase 3) acts on GRHL1 [PhosphoSite; PMID 33931584]
- Signalling regulators without a cited paper, each activates GRHL1: DYRK3 [Wang]
- AR (Androgen receptor) regulates transcription of GRHL1 [HTRIdb; PMID 20610535]
- HDAC3 (Histone deacetylase 3) represses transcription of GRHL1 [TRRUST; PMID 24419085]
- MYCN (N-myc proto-oncogene protein) represses transcription of GRHL1 [ExTRI, NTNU.Curated, TRRUST, DoRothEA confidence D; PMID 24419085]
- TFCP2L1 (Transcription factor CP2-like protein 1) induces transcription of GRHL1 [ExTRI, NTNU.Curated; PMID 18004979]
- Phosphorylation at Ser76 by MAPK3 [PhosphoSite]
- Binding partners, no direction known: GRHL1 [HINT, HPRD; PMID 12175488, 29309642, 10644752]; GRHL2 [HINT, IntAct; PMID 12175488, 33961781, 35013237, 28514442]; GRHL3 [HPRD, Lit-BM-17; PMID 12549979]

Intercellular roles and location: intracellular, transmembrane, transmembrane predicted